MNXR170034: reaction in the MetaNetX namespace

Reaction: 2-glyceryl-prostaglandin E2 (MNXM35078) = 2-glyceryl-prostaglandin H2 (MNXM35080)
Mass and charge balanced.
Compounds:
- 2-glyceryl-prostaglandin E2 (MNXM35078; chebi:137172), C23H38O7, charge 0, SMILES CCCCC[C@H](O)/C=C/[C@H]1[C@H](O)CC(=O)[C@@H]1C/C=C\CCCC(=O)OC(CO)CO
- 2-glyceryl-prostaglandin H2 (MNXM35080; chebi:85166), C23H38O7, charge 0, SMILES CCCCC[C@H](O)/C=C/[C@@H]1[C@@H](C/C=C\CCCC(=O)OC(CO)CO)[C@@H]2C[C@H]1OO2

The same reaction in each source database:
- Rhea 53324: 2-glyceryl-prostaglandin H2 = 2-glyceryl-prostaglandin E2
